EC 1.1.1.18: inositol 2-dehydrogenase (BRENDA) (part 1 of 2)
Reaction: myo-inositol + NAD+ = 2,4,6/3,5-pentahydroxycyclohexanone + NADH + H+
Class: Oxidoreductases > Acting on the CH-OH group of donors > With NAD+ or NADP+ as acceptor
Synonyms: BsIDH, cg0204, GK1898, IDH, inositol 2-dehydrogenase/D-chiro-inositol 3-dehydrogenase, inositol dehydrogenase, iolG, iolG1, iolG2, LcIDH1, LcIDH2, MI dehydrogenase, More, myo-inositol 2-dehydrogenase, myo-inositol dehydrogenase, myo-inositol:NAD2 oxidoreductase
KEGG pathways: Biosynthesis of secondary metabolites; Inositol phosphate metabolism; Microbial metabolism in diverse environments; Pentose and glucuronate interconversions; Streptomycin biosynthesis
MetaCyc pathways: D-xylose degradation IV; D-xylose degradation V; myo-, chiro- and scyllo-inositol degradation; myo-inositol degradation I; myo-inositol degradation II; streptomycin biosynthesis
BRENDA pathways: myo-inositol biosynthesis

Protein:
- Klebsiella aerogenes, Galdieria sulphuraria, Bacillus subtilis, Gluconobacter oxydans, Klebsiella pneumoniae, Myxozyma melibiosi, Flavobacterium sp. [Berman 1966, Stein 1997, Ramaley 1979, Criddle 1974, Alizade 1976, Vidal-Leiria 1973, Yamakoshi 2003, Daniellou 2006, Van Straaten 2008]
- commercial preparation of enzyme; Klebsiella aerogenes [Ono 2003]
- formerly Streptomyces glebosus; Streptomyces hygroscopicus [Walker 1975]
- gene iolG; Bacillus subtilis, Bacillus subtilis 168 [van Straaten 2010, Morinaga 2010]
- inducible; Serratia marcescens [Fawole 1976]
- strain BL23, no activity in strain ATCC 334, gene iolG; Lacticaseibacillus casei [Yebra 2007]
- three paralogous iol genes located in tandem within a large gene cluster, i.e. GK1897, GK1898, and GK1899; Geobacillus kaustophilus, Geobacillus kaustophilus PS8 [Yoshida 2012]
- E1U887, E1U888 (E1U887: gene iolG1; E1U888: gene iolG2); Lacticaseibacillus casei [Bertwistle 2014]
- GK1898 (Q5KYQ3); Geobacillus kaustophilus [Li 2020]
- idhA (O68965); Sinorhizobium meliloti [Galbraith 1998]
- iolG (P26935); Bacillus subtilis [Fujita 1991, Daniellou 2005, Daniellou 2007, Zheng 2013]
- iolG (Q8NTY7); Corynebacterium glutamicum, Corynebacterium glutamicum ATCC 13032, Corynebacterium glutamicum BCRC 11384, Corynebacterium glutamicum DSM 20300, Corynebacterium glutamicum JCM 1318, Corynebacterium glutamicum LMG 3730, Corynebacterium glutamicum NCIMB 10025 [Tenhaef 2018]
- Q9EZV8; Sinorhizobium fredii, Sinorhizobium fredii USDA191 [Jiang 2001]

Reaction and mechanism:
- myo-inositol + NAD+ = 2,4,6/3,5-pentahydroxycyclohexanone + NADH + H+ (His176 and Asp172 are proposed to act as the catalytic dyad, in which His176 is proposed to be the acid/base catalyst); Bacillus subtilis [Van Straaten 2008]
- myo-inositol + NAD+ = 2,4,6/3,5-pentahydroxycyclohexanone + NADH + H+ (Lys97, Asp172, and His176 are the catalytic triad involved in the catalytic mechanism, overview); Bacillus subtilis [van Straaten 2010]
- myo-inositol + NAD+ = 2,4,6/3,5-pentahydroxycyclohexanone + NADH + H+ (ordered sequential Bi-Bi mechanism in the absence of products, residues Y233, Y235, H176, and D172 are important for activity); Bacillus subtilis [Daniellou 2007]

Natural substrates and products:
- the enzyme shows a broad substrate spectrum while remaining highly stereoselective. BsIDH is able to oxidize the mono-saccharides alpha-D-glucose and alpha-D-xylose but not beta-D-glucose, D-mannose and D-galactose; Bacillus subtilis [van Straaten 2010]
- 1-oxo-D-chiro-inositol + NADH + H+ <=> D-chiro-inositol + NAD+; Bacillus subtilis, Bacillus subtilis 168 [Morinaga 2010]
- D-2,3-diketo-4-deoxy-epi-inositol + NADH -> ketodeoxyinositol + NAD+; Klebsiella aerogenes [Berman 1966]
- myo-inositol + NAD+ -> 2,4,6/3,5-pentahydroxycyclohexanone + NADH; Klebsiella aerogenes, Bacillus subtilis, Serratia marcescens, Streptomyces hygroscopicus [Berman 1966, Fujita 1991, Ramaley 1979, Fawole 1976, Walker 1975]
- myo-inositol + NAD+ -> 2,4,6/3,5-pentahydroxycyclohexanone + NADH (involved in nitrogen fixation and nodulation of soybean); Sinorhizobium fredii, Sinorhizobium fredii USDA191 [Jiang 2001]
- myo-inositol + NAD+ -> 2,4,6/3,5-pentahydroxycyclohexanone + NADH (involved in rhizopine utilization); Sinorhizobium meliloti [Galbraith 1998]
- myo-inositol + NAD+ -> 2,4,6/3,5-pentahydroxycyclohexanone + NADH (should be classified as A-type enzyme); Klebsiella pneumoniae [Alizade 1976]
- myo-inositol + NAD+ -> 2,4,6/3,5-pentahydroxycyclohexanone + NADH + H+; Lacticaseibacillus casei [Bertwistle 2014]
- myo-inositol + NAD+ -> 2,4,6/3,5-pentahydroxycyclohexanone + NADH + H+ (product: i.e. scyllo-inosose); Lacticaseibacillus casei, Bacillus subtilis [Bertwistle 2014, Zheng 2013]
- myo-inositol + NAD+ -> scyllo-inosose + NADH; Streptomyces hygroscopicus [Walker 1975]
- myo-inositol + NAD+ -> scyllo-inosose + NADH + H+ (the NAD+-dependent enzyme catalyses the oxidation of the axial hydroxyl group of myo-inositol to form scyllo-inosose); Bacillus subtilis [van Straaten 2010]
- myo-inositol + NAD+ <=> 2,3,4,5,6-pentahydroxycyclohexanone + NADH + H+; Geobacillus kaustophilus, Geobacillus kaustophilus PS8 [Yoshida 2012]
- myo-inositol + NAD+ <=> 2,4,6/3,5-pentahydroxycyclohexanone + NADH + H+; Geobacillus kaustophilus [Li 2020]
- myo-inositol + NAD+ <=> scyllo-inosose + NADH; Myxozyma melibiosi, Bacillus subtilis [Vidal-Leiria 1973, Daniellou 2007]
- myo-inositol + NAD+ <=> scyllo-inosose + NADH (75 times lower activity compared to the reverse reaction); Galdieria sulphuraria [Stein 1997]
- myo-inositol + NAD+ <=> scyllo-inosose + NADH (first enzyme in the catabolic pathway of myo-inositol); Bacillus subtilis [Van Straaten 2008]
- myo-inositol + NAD+ <=> scyllo-inosose + NADH + H+; Bacillus subtilis, Bacillus subtilis 168 [Morinaga 2010]
- pinitol + NADH + H+ -> ? (i.e. 3-O-methyl-D-chiro-inositol. Bacillus subtilis can utilize pinitol as the sole carbon source via the same myo-inositol catabolic pathway); Bacillus subtilis, Bacillus subtilis 168 [Morinaga 2010]

Substrates and products:
- a nonpolar cavity adjacent to the active site, allows racemic protected inositol derivatives such as 4-O-benzyl-myo-inositol to be recognized with very high stereoselectivity. Trace activity with (1S,2S,3R,4S,5S)-2,3,4,5-tetrahydroxycyclohexyl dihydrogen phosphate; Bacillus subtilis [Daniellou 2005]
- scyllo-inositol is no substrate for the enzyme, thus IolG does not act as a scyllo-inositol dehydrogenase; Bacillus subtilis, Bacillus subtilis 168 [Morinaga 2010]
- structure-function analysis, overview; Bacillus subtilis [van Straaten 2010]
- substrate specificity and substrate binding structure, molecular modeling, overview; Bacillus subtilis [Daniellou 2007]
- (1S,2S,3R,4S,5S)-5-(allyloxy)cyclohexane-1,2,3,4-tetrol + NAD+ -> ?; Bacillus subtilis [Daniellou 2005]
- (1S,2S,3R,4S,5S)-5-(benzyloxy)cyclohexane-1,2,3,4-tetrol + NAD+ -> ?; Bacillus subtilis [Daniellou 2005]
- (1S,2S,3R,4S,5S)-5-methoxycyclohexane-1,2,3,4-tetrol + NAD+ -> ?; Bacillus subtilis [Daniellou 2005]
- 4-([[(1S,2S,3R,4S,5S)-2,3,4,5-tetrahydroxycyclohexyl]oxy]methyl)benzoic acid + NAD+ -> ?; Bacillus subtilis [Daniellou 2005]
- 4-methylbenzenesulfonyl-myo-inositol + NAD+ -> ? + NADH + H+; Bacillus subtilis [Daniellou 2007]
- 4-O-((1S)-10-camphor-sulfonyl)-myo-inositol + NAD+ -> ? + NADH + H+; Bacillus subtilis [Daniellou 2007]
- 4-O-((4-methyloxycarbonyl)-benzyl)-myo-inositol + NAD+ -> ? + NADH + H+; Bacillus subtilis [Daniellou 2007]
- 4-O-(4-carboxybenzyl)-myo-inositol + NAD+ -> ? + NADH + H+; Bacillus subtilis [Daniellou 2007]
- 4-O-(trans-cinnamoyl)-myo-inositol + NAD+ -> ? + NADH + H+; Bacillus subtilis [Daniellou 2007]
- 4-O-[(2-methylphenyl)methyl]-myo-inositol + NAD+ -> ? + NADH + H+; Bacillus subtilis [Daniellou 2007]
- 4-O-[(3-methylphenyl)methyl]-myo-inositol + NAD+ -> ? + NADH + H+; Bacillus subtilis [Daniellou 2007]
- 4-O-allyl-myo-inositol + NAD+ -> ? + NADH + H+; Bacillus subtilis [Daniellou 2007]
- 4-O-alpha-D-glucopyranosyl-myo-inositol + NAD+ -> ? + NADH + H+; Bacillus subtilis [Daniellou 2007]
- 4-O-benzyl-myo-inositol + NAD+ -> ? + NADH + H+; Bacillus subtilis [Daniellou 2007]
- 4-O-methyl-myo-inositol + NAD+ -> ? + NADH + H+; Bacillus subtilis [Daniellou 2007]
- [(4-methylphenyl)methyl]-myo-inositol + NAD+ -> ? + NADH + H+; Bacillus subtilis [Daniellou 2007]
- alpha-D-glucopyranose + NAD+ -> D-gluconate + NADH (4fold lower activity compared to myo-inositol as substrate, does not act with the beta-anomer); Bacillus subtilis [Ramaley 1979]
- alpha-D-glucopyranosyl-(1,6)-myo-inositol + NAD+ -> ?; Bacillus subtilis [Daniellou 2006]
- D-chiro-inositol + NAD+ -> ? + NADH (19% of the activity with myo-inositol); Flavobacterium sp. [Yamakoshi 2003]
- D-glucose + NAD+ -> D-gluconate + NADH; Bacillus subtilis [Ramaley 1979]
- D-glucose + NAD+ -> D-gluconate + NADH (9% of the activity compared to myo-inositol as substrate); Bacillus subtilis [Fujita 1991]
- D-xylose + NAD+ -> ? + NADH (7% of the activity compared to myo-inositol as substrate); Bacillus subtilis [Fujita 1991]
- D-xylose + NAD+ -> ? + NADH (very low activity); Bacillus subtilis [Ramaley 1979]
- epi-inositol + NAD+ -> ? + NADH (4% of the activity with myo-inositol); Flavobacterium sp. [Yamakoshi 2003]
- epi-inositol + NAD+ <=> epi-inosose + NADH (5% of the activity compared to myo-inositol as substrate, conversion of epi-inosose 5% of the activity compared to scyllo-inosose as substrate); Galdieria sulphuraria [Stein 1997]
- melibiose + NAD+ -> ?; Bacillus subtilis [Daniellou 2005]
- methyl 4-([[(1S,2S,3R,4S,5S)-2,3,4,5-tetrahydroxycyclohexyl]oxy]methyl)benzoate + NAD+ -> ?; Bacillus subtilis [Daniellou 2005]
- myo-inositol + 2,6-dichlorophenolindophenol -> 2,4,6/3,5-pentahydroxycyclohexanone + reduced 2,6-dichlorophenolindophenol; Gluconobacter oxydans [Criddle 1974]
- myo-inositol + NAD+ -> 2,4,6/3,5-pentahydroxycyclohexanone + NADH; Bacillus subtilis [Daniellou 2005]
- myo-inositol + NAD+ -> scyllo-inosose + NADH + H+; Bacillus subtilis [Daniellou 2007, van Straaten 2010]
- myo-inositol + NAD+ <=> 2,3,4,5,6-pentahydroxycyclohexanone + NADH; Flavobacterium sp. [Yamakoshi 2003]
- myo-inositol + NAD+ <=> scyllo-inosose + NADH (oxidation of the axial hydroxyl group of myo-inositol); Bacillus subtilis [Van Straaten 2008]
- pinitol + NADH + H+ -> ? (i.e. 3-O-methyl-D-chiro-inositol); Bacillus subtilis, Bacillus subtilis 168 [Morinaga 2010]
- scyllo-inositol + NAD+ -> scyllo-inosose + NADH (5% of the activity compared to myo-inositol as substrate); Galdieria sulphuraria [Stein 1997]

Cofactors:
- NAD+; Sinorhizobium fredii, Sinorhizobium meliloti, Galdieria sulphuraria, Bacillus subtilis, Serratia marcescens, Streptomyces hygroscopicus, Klebsiella pneumoniae, Geobacillus kaustophilus, Lacticaseibacillus casei [Jiang 2001, Galbraith 1998, Stein 1997, Ramaley 1979, Fawole 1976, Walker 1975, Alizade 1976, Daniellou 2005, Van Straaten 2008, Daniellou 2007, van Straaten 2010, Morinaga 2010, Yoshida 2012, Bertwistle 2014, Li 2020]
- NAD+ (can not be replaced by NADP+); Bacillus subtilis, Myxozyma melibiosi [Fujita 1991, Vidal-Leiria 1973]
- NAD+ (preferred hydrogen acceptor); Klebsiella aerogenes [Berman 1966]
- NAD+ (strictly dependent on); Bacillus subtilis [Zheng 2013]
- NADH; Klebsiella aerogenes, Galdieria sulphuraria, Myxozyma melibiosi, Bacillus subtilis, Geobacillus kaustophilus [Berman 1966, Stein 1997, Vidal-Leiria 1973, Van Straaten 2008, Daniellou 2007, Morinaga 2010, Yoshida 2012, Li 2020]
- NADP+ (less than 10% of the activity compared to NAD+); Streptomyces hygroscopicus [Walker 1975]

Inhibitors (-):
- 2-keto-myo-inositol; Klebsiella aerogenes [Berman 1966]
- deoxycholate (loss of activity within 40 h, if detergent is not removed by chromatography); Gluconobacter oxydans [Criddle 1974]
- diethyl dicarbonate (inactivation); Bacillus subtilis [Daniellou 2007]
- NADH (competitive inhibition with NAD+ as variable substrate, bi-bi mechanism); Myxozyma melibiosi [Vidal-Leiria 1973]
- scyllo-inosose (non-competitive inhibition with myo-inositol as varied substrate, uncompetitive with NAD+ as variable substrate, bi-bi ordered mechanism); Myxozyma melibiosi [Vidal-Leiria 1973]

KM:
- 0.07 mM for NAD+ (pH 9.0, 25°C, recombinant mutant Y233F); Bacillus subtilis [Daniellou 2007]
- 0.08 mM for NAD+ (pH 9.0, 25°C, recombinant wild-type enzyme); Bacillus subtilis [Daniellou 2007]
- 0.11 mM for NAD+ (pH 9.0, 25°C, recombinant mutant Y235F); Bacillus subtilis [Daniellou 2007]
- 0.23 mM for NAD+; Bacillus subtilis [Ramaley 1979]
- 0.3 mM for NAD+ (pH 9.0, 25°C, recombinant mutant H176A); Bacillus subtilis [Daniellou 2007]
- 0.4 mM for NAD+ (pH 9.0, 25°C, recombinant mutant D179N); Bacillus subtilis [Daniellou 2007]
- 1.1 mM for NAD+ (pH 9.0, 25°C, recombinant mutant D172N); Bacillus subtilis [Daniellou 2007]
- 1.3 mM for scyllo-inosose; Galdieria sulphuraria [Stein 1997]
- 118 mM for myo-inositol (pH 9.0, 25°C, recombinant mutant H176A); Bacillus subtilis [Daniellou 2007]
- 167 mM for D-glucose; Bacillus subtilis [Ramaley 1979]
- 18 mM for myo-inositol; Bacillus subtilis [Ramaley 1979]
- 18 mM for myo-inositol (25°C, pH 9.0); Bacillus subtilis [Daniellou 2005]
- 190 mM for D-xylose; Bacillus subtilis [Ramaley 1979]
- 28 mM for myo-inositol (pH 9.0, 25°C, recombinant mutant D179N); Bacillus subtilis [Daniellou 2007]
- 3 mM for methyl 4-([[(1S,2S,3R,4S,5S)-2,3,4,5-tetrahydroxycyclohexyl]oxy]methyl)benzoate (25°C, pH 9.0); Bacillus subtilis [Daniellou 2005]
- 39 mM for myo-inositol (pH 9.0, 25°C, recombinant mutant Y235F); Bacillus subtilis [Daniellou 2007]
- 4 mM for (1S,2S,3R,4S,5S)-5-(benzyloxy)cyclohexane-1,2,3,4-tetrol (25°C, pH 9.0); Bacillus subtilis [Daniellou 2005]
- 4 mM for myo-inositol (pH 9.0, 25°C, recombinant mutant Y233F); Bacillus subtilis [Daniellou 2007]
- 4.4 mM for myo-inositol (pH 9.0, 25°C, recombinant wild-type enzyme); Bacillus subtilis [Daniellou 2007]
- 430 mM for myo-inositol; Galdieria sulphuraria [Stein 1997]
- 44 mM for 4-([[(1S,2S,3R,4S,5S)-2,3,4,5-tetrahydroxycyclohexyl]oxy]methyl)benzoic acid (25°C, pH 9.0); Bacillus subtilis [Daniellou 2005]
- 56 mM for alpha-D-glucose; Bacillus subtilis [Ramaley 1979]
- 57 mM for melibiose (25°C, pH 9.0); Bacillus subtilis [Daniellou 2005]
- 65 mM for myo-inositol (pH 9.0, 25°C, recombinant mutant D172N); Bacillus subtilis [Daniellou 2007]
- 7 mM for (1S,2S,3R,4S,5S)-5-(allyloxy)cyclohexane-1,2,3,4-tetrol (25°C, pH 9.0); Bacillus subtilis [Daniellou 2005]
- 8 mM for (1S,2S,3R,4S,5S)-5-methoxycyclohexane-1,2,3,4-tetrol (25°C, pH 9.0); Bacillus subtilis [Daniellou 2005]
- 9 mM for alpha-D-glucopyranosyl-(1,6)-myo-inositol; Bacillus subtilis [Daniellou 2006]

kcat:
- 0.23 s-1 for myo-inositol (pH 9.0, 25°C, recombinant mutant H176A); Bacillus subtilis [Daniellou 2007]
- 1.9 s-1 for myo-inositol (pH 9.0, 25°C, recombinant mutant D172N); Bacillus subtilis [Daniellou 2007]
- 34 s-1 for myo-inositol (pH 9.0, 25°C, recombinant mutant Y235F); Bacillus subtilis [Daniellou 2007]
- 47 s-1 for myo-inositol (pH 9.0, 25°C, recombinant mutant Y233F); Bacillus subtilis [Daniellou 2007]
- 58 s-1 for myo-inositol (pH 9.0, 25°C, recombinant wild-type enzyme); Bacillus subtilis [Daniellou 2007]
- 73 s-1 for myo-inositol (pH 9.0, 25°C, recombinant mutant D179N); Bacillus subtilis [Daniellou 2007]

Specific activity:
- 0.07 µmol/min/mg (after induction of gene expression by myo-inositol); Sinorhizobium fredii [Jiang 2001]
- 0.241 µmol/min/mg (after induction of gene expression by myo-inositol); Sinorhizobium meliloti [Galbraith 1998]
- 1.68 µmol/min/mg; Myxozyma melibiosi [Vidal-Leiria 1973]
- 12 µmol/min/mg (overepression in Escherichia coli); Bacillus subtilis [Fujita 1991]
- 280 µmol/min/mg; Klebsiella aerogenes [Berman 1966]
- 34.3 µmol/min/mg; Bacillus subtilis [Ramaley 1979]
- 50 µmol/min/mg; Galdieria sulphuraria [Stein 1997]

Function:
- evolution (the enzyme is related to the GFO/MocA/IDH family of dehydrogenases); Bacillus subtilis [Zheng 2013]
- metabolism (inositol dehydrogenase is responsible for the first step in myo-inositol degradation); Bacillus subtilis [van Straaten 2010]
- physiological function (Geobacillus kaustophilus HTA426 utilizes some inositol stereoisomers, including myo-, D-chiro- and scyllo-inositols, as sole carbon sources. Any of the three isozymes supports MI-dependent growth); Geobacillus kaustophilus [Yoshida 2012]
- physiological function (the enzyme is involved in the myo-inositol catabolic pathway catalyzing the first step, overview); Bacillus subtilis [Morinaga 2010]
- physiological function (the putative myo-inositol 2-dehydrogenase IolG also acts as D-xylose dehydrogenase and is mainly responsible for D-xylonate oxidation in this organism); Corynebacterium glutamicum [Tenhaef 2018]

Localisation:
- membrane; Gluconobacter oxydans [Criddle 1974]

Source tissue:
- Geobacillus kaustophilus strain HTA426 utilizes some inositol stereoisomers, including myo-, D-chiro- and scyllo-inositols, as sole carbon sources. Any of the three isozymes supports myo-inositol-dependent growth. GC-TOF-MS analysis of intracellular inositols in strain HTA426; Geobacillus kaustophilus [Yoshida 2012]
- Geobacillus kaustophilus strain PS8 utilizes myo-inositol as sole carbon source. Any of the three isozymes supports myo-inositol-dependent growth. GC-TOF-MS analysis of intracellular inositols in strain PS8; Geobacillus kaustophilus [Yoshida 2012]
- cell culture; Klebsiella aerogenes, Sinorhizobium fredii, Sinorhizobium meliloti, Galdieria sulphuraria, Bacillus subtilis, Serratia marcescens, Streptomyces hygroscopicus, Gluconobacter oxydans, Klebsiella pneumoniae, Myxozyma melibiosi [Berman 1966, Jiang 2001, Galbraith 1998, Stein 1997, Fujita 1991, Ramaley 1979, Fawole 1976, Walker 1975, Criddle 1974, Alizade 1976, Vidal-Leiria 1973]

Variants:
- construction of Corynebacterium glutamicum DELTAiolR strain. Loss of the transcriptional regulator IolR in an evolved strain variant, termed WMB2evo, drastically increases the growth rate in D-xylose containing media. The myo-inositol/proton symporter IolT1, whose gene is under control of IolR, contributes to D-xylose uptake, ultimately leading to the observed improved growth phenotype. Batch and fed-batch processes for production of D-xylonate with C. glutamicum DELTAiolR, overview. The endogenous myo-inositol dehydrogenase IolG is mainly responsible for the oxidation of D-xylose in Corynebacterium glutamicum. D-Xylonate production with Corynebacterium glutamicum DELTAiolR is characterized by a high volumetric productivity and maximum product yield under batch and fed-batch process conditions applying defined D-xylose/D-glucose mixtures and hydrolyzed bagasse, respectively; Corynebacterium glutamicum [Tenhaef 2018]
- convertion of NAD+-specific inositol dehydrogenase to an efficient NADP+-selective catalyst to enhance understanding of coenzyme selectivity and to create an enzyme capable of recycling NADP+ in biocatalytic processes; Bacillus subtilis [Zheng 2013]
- thermophilic myo-inositol 2-dehydrogenase (IDH) and scyllo-inositol 2-dehydrogenase (SIDH, EC 1.1.1.370) from Geobacillus kaustophilus are co-expressed in Escherichia coli strain BL21(DE3). The Escherichia coli cells containing the two enzymes are permeabilized by heat treatment (heat treatment at 70°C for 20 min for cell permeabilization) as whole-cell catalysts to convert myo-inositol (MI) to scyllo-inositol (SI). After condition optimizations about permeabilized temperature, reaction temperature, and initial MI concentration, about 82 g/l of SI is produced from 250 g/l of MI within 24 h without any cofactor supplementation. The whole-cell catalytic pathway for SI synthesis is initiated by oxidation of MI to scyllo-inosose catalyzed by cofactor NAD+-dependent IDH. Scyllo-inosose is subsequently reduced to SI by SIDH in the presence of NADH. Recycling of NAD+/NADH is achieved in the whole pathway. The specific activity of SIDH is lower than that of IDH, so SIDH is the rate-limiting step in the two-step cascade reaction. The optimal pH of SIDH is 7.0 and IDH does not become the rate-limited enzyme at pH 7.0. The optimal reaction temperature for SI production is set at 60°C, instabilty and loss of activity at 75°C and above. Method development, overview; Geobacillus kaustophilus [Li 2020]
- A12K/D35S/V36R (site-directed mutagenesis, the triple mutant has a value of 570000 M/s in reaction with NADP+, higher than that of the wild-type IDH with NAD+. The binding of the coenzyme in the mutant is altered such that although the nicotinamide ring maintains the required position for catalysis, the coenzyme has twisted by nearly 90°, so the adenine moiety no longer binds to a hydrophobic cleft in the Rossmann fold as in the wild-type enzyme); Bacillus subtilis [Zheng 2013]
- analysis (specific determination of myo-inositol using a fluorophotometer to measure the fluorescence of NADH released by enzyme immobilized on porous glass); Klebsiella aerogenes [Ono 2003]
- D172N (site-directed mutagenesis, the mutant shows highly reduced activity compared to the wild-type enzyme); Bacillus subtilis [Daniellou 2007]
- D35S/V36R (site-directed mutagenesis, the double mutant prefers NADP+ to NAD+ by a factor of 5. The mutant is an excellent catalyst with a second-order rate constant with respect to NADP of 370000 M/s); Bacillus subtilis [Zheng 2013]
- H176A (site-directed mutagenesis, the mutant shows highly reduced activity compared to the wild-type enzyme); Bacillus subtilis [Daniellou 2007]
- K97V (site-directed mutagenesis, inactive mutant); Bacillus subtilis [van Straaten 2010]
- up (iolG expression is induced by myo-inositol, and less by scyllo-inositol); Bacillus subtilis [Morinaga 2010]
- Y233F (site-directed mutagenesis, the mutant shows reduced activity compared to the wild-type enzyme); Bacillus subtilis [Daniellou 2007]
- Y233R (site-directed mutagenesis, inactive mutant); Bacillus subtilis [Daniellou 2007]
- Y235F (site-directed mutagenesis, the mutant shows reduced activity compared to the wild-type enzyme); Bacillus subtilis [Daniellou 2007]
- Y235R (site-directed mutagenesis, inactive mutant); Bacillus subtilis [Daniellou 2007]

Subunits:
- construction of an homology model of inositol dehydrogenase, to which NADH and 4-O-benzylscyllo-inosose are docked and the active site energy minimized, molecular modeling, overview; Bacillus subtilis [Daniellou 2007]
- x * 30000, SDS-PAGE; Bacillus subtilis [Fujita 1991]
- x * 34648, calculation from ORF of cDNA sequence; Sinorhizobium fredii [Jiang 2001]
- x * 35130, calculation from ORF of cDNA sequence; Sinorhizobium meliloti [Galbraith 1998]
- x * 39170, His-tagged recombinant enzyme, SDS-PAGE; Bacillus subtilis [Van Straaten 2008]
- tetramer (4 * 38330, sequence calculation and crystal structure analysis); Lacticaseibacillus casei [Bertwistle 2014]
- tetramer (4 * 39000, SDS-PAGE); Bacillus subtilis [Ramaley 1979]
- tetramer (4 * 42000, SDS-PAGE); Galdieria sulphuraria [Stein 1997]
- tetramer (BsIDH is a tetramer, with an arrangement consisting of 2 long continuous beta-sheets, formed from all 4 monomers, in which the central 2 strands are crossed over to form the core of the tetramer. Each subunit in the tetramer consists of two domains, an N-terminal Rossmann fold domain containing the cofactor-binding site, and a C-terminal domain containing the inositol-binding site, structure-function analysis, overview); Bacillus subtilis [van Straaten 2010]

Molecular weight:
- 160000 Da (density gradient centrifugation); Galdieria sulphuraria [Stein 1997]
- 160000 Da (gel filtration); Bacillus subtilis [Fujita 1991, Ramaley 1979]
- 180000 Da (gel filtration); Galdieria sulphuraria [Stein 1997]
- 30000 Da (x * 30000, SDS-PAGE); Bacillus subtilis [Fujita 1991]
- 34648 Da (x * 34648, calculation from ORF of cDNA sequence); Sinorhizobium fredii [Jiang 2001]
- 35130 Da (x * 35130, calculation from ORF of cDNA sequence); Sinorhizobium meliloti [Galbraith 1998]
- 38330 Da; Lacticaseibacillus casei [Bertwistle 2014]
- 39000 Da (4 * 39000, SDS-PAGE); Bacillus subtilis [Ramaley 1979]
- 39170 Da (x * 39170, His-tagged recombinant enzyme, SDS-PAGE); Bacillus subtilis [Van Straaten 2008]
- 42000 Da (4 * 42000, SDS-PAGE); Galdieria sulphuraria [Stein 1997]

pH optimum:
- 10; Flavobacterium sp. [Yamakoshi 2003]
- 6.2; Gluconobacter oxydans [Criddle 1974]
- 7 (assay at); Geobacillus kaustophilus [Li 2020]
- 8; Serratia marcescens [Fawole 1976]
- 8 (assay at); Geobacillus kaustophilus [Yoshida 2012]
- 8 (clearly favours reduction of scyllo-inosose); Galdieria sulphuraria [Stein 1997]
- 9 (assay at); Bacillus subtilis [Daniellou 2007]
- 9.5; Bacillus subtilis [Ramaley 1979]

pH range:
- 5.5-9.5 (half-maximal activity at pH 5.5 and pH 9.5); Galdieria sulphuraria [Stein 1997]

Temperature optimum:
- 25 °C (assay at); Bacillus subtilis [Daniellou 2007]
- 40 °C (assay at); Geobacillus kaustophilus [Yoshida 2012]
- 55 °C; Flavobacterium sp. [Yamakoshi 2003]
- 55-75 °C (assay at); Geobacillus kaustophilus [Li 2020]

pI:
- 5.33 (sequence calculation); Lacticaseibacillus casei [Bertwistle 2014]

pH stability:
- 5.5-8; Flavobacterium sp. [Yamakoshi 2003]
- 6.5 (optimal pH-value for stability); Bacillus subtilis [Ramaley 1979]
- 6.8 (most stable at); Gluconobacter oxydans [Criddle 1974]
- 8 (sharp decrease of activity below or above); Serratia marcescens [Fawole 1976]

Thermal stability:
- 45 °C (30 min, 85% residual activity); Flavobacterium sp. [Yamakoshi 2003]
- 50 °C (stable for 2 h); Galdieria sulphuraria [Stein 1997]

Storage:
- -10°C, several months; Klebsiella aerogenes [Berman 1966]

Crystal structure:
- purified recombinant His-tagged enzyme, microbatch crystallization, mixing of 0.001 ml of 10 mg/ml protein in 25 mM Tris-HCl, pH 8.0, with 0.001 ml of crystallization solution containing 2.8 M ammonium sulfate, 0.18 M citric acid, pH 5.0, room temperature, X-ray diffraction structure determination and analysis at 1.6 A resolution, molecular replacement and model building, the room-temperature radiation tolerance of a protein crystal and its pseudo-translation symmetry, overview; Lacticaseibacillus casei [Bertwistle 2014]
- purified recombinant His-tagged native and selenomethionine-labeled enzyme, 12 mg/ml wild-type protein in 25 mM Tris, pH 8.0, and 13.8 mg/ml of selenomethionine-labeled enzyme in 20 mM Tris, pH 8.0, and 5 mM DTT, 4°C, modified microbatch method, equal volumes of protein solution and precipitant solution of 0.001 ml, the latter containing 20%w/v PEG 3350, 0.20 M potassium fluoride, pH 8.5-9.0, are mixed, overlaid with a 1:1 mixture of silicone and paraffin oils, X-ray anomalous diffraction structure determination and analysis at 1.75-2.0 A resolution, molecular replacement; Bacillus subtilis [Van Straaten 2008]
- purified wild-type BsIDH and K97V mutant in apo-, holo- and ternary complexes with inositol and inosose, mixing of 0.002 ml of protein solution containing 10mg/ml protein in 25 mM Tris pH 8.0, with 0.002 ml reservoir solution containing 0.1-0.2 M tri-sodium citrate, pH 5.4, and 1.6-2.9 M ammonium sulfate, for the holo-enzyme complexes with 0.1 M tri-sodium citrate pH 5.4, 2.6 M ammonium sulfate and either inositol or inosose at 4 mg/0.1 ml mother liquid, cryoprotection with 25% ethylene glycol, X-ray diffraction structure determination and analysis at 2.3 A resolution; Bacillus subtilis [van Straaten 2010]
- X-ray diffraction structure determination and analysis of enzyme mutant A12K/D35S/V36R complex with NADP+; Bacillus subtilis [Zheng 2013]

References:
[Berman 1966] Berman, T.; Magasanik, B. The pathway of myo-inositol degradation in Aerobacter aerogenes. Dehydrogenation and dehydration (1966), J. Biol. Chem., 241, 800-806.
[Jiang 2001] Jiang, G.; Krishnan, A.H.; Kim, Y.W.; Wacek, T.J.; Krishnan, H.B. A functional myo-inositol dehydrogenase gene is required for efficient nitrogen fixation and competitiveness of Sinorhizobium fredii USDA191 to nodulate soybean (Glycine max [L.] Merr.) (2001), J. Bacteriol., 183, 2595-2604.
[Galbraith 1998] Galbraith, M.P.; Feng, S.F.; Borneman, J.; Triplett, E.W.; de Bruijn, F.J.; Rossbach, S. A functional myo-inositol catabolism pathway is essential for rhizopine utilization by Sinorhizobium meliloti (1998), Microbiology, 144, 2915-2924.
[Stein 1997] Stein, R.; Schnarrenberger, C.; Gross, W. myo-Inositol dehydrogenase from the acido- and thermophilic red alga Galdieria sulphuraria (1997), Phytochemistry, 46, 17-20.
[Fujita 1991] Fujita, Y.; Shindo, K.; Miwa, Y.; Yoshida, K. Bacillus subtiltis inositol dehydrogenase-encoding gene (idh): sequence and expression in Escherichia coli (1991), Gene, 108, 121-125.
[Ramaley 1979] Ramaley, R.; Fujita, Y.; Freese, E. Purification and properties of Bacillus subtilis inositol dehydrogenase (1979), J. Biol. Chem., 254, 7684-7690.
[Fawole 1976] Fawole, M.O. Inositol dehydrogenase from Serratia marcescens (1976), Z. Allg. Mikrobiol., 16, 327-328.
[Walker 1975] Walker, J.B. myo-Inositol:NAD+ 2-oxidoreductase (1975), Methods Enzymol., 43, 433-439.
[Criddle 1974] Criddle, W.J.; Fry, J.C.; Keaney, M.M. myo-Inositol dehydrogenase(s) from Acetomonas oxydans. Optimization of conditions for solubilization of membrane-bound enzyme (1974), Biochem. J., 137, 449-452.
[Alizade 1976] Alizade, M.A.; Gaede, K. Chirality of the hydrogen transfer to NAD catalyzed by myo-inositol dehydrogenase from Klebsiella pneumoniae (1976), Z. Naturforsch. C, 31, 624-625.
[Vidal-Leiria 1973] Vidal-Leiria, M.; Van Uden, N. Inositol dehydrogenase from the yeast Cryptococcus melibiosum (1973), Biochim. Biophys. Acta, 293, 295-303.
[Yamakoshi 2003] Yamakoshi, M.; Takahashi, M.; Kouzuma, T.; Imamura, S.; Tsuboi, I.; Kawazu, S.; Yamagata, F.; Tominaga, M.; Noritake, M. Determination of urinary myo-inositol concentration by an improved enzymatic cycling method using myo-inositol dehydrogenase from Flavobacterium sp (2003), Clin. Chim. Acta, 328, 163-171.
[Ono 2003] Ono, M.; Nakajima, T.; Itoh, Y.; Shimada, K.; Yamato, S. Specific determination of myo-inositol in multivitamin pharmaceutical preparations by a flow injection system using a myo-inositol dehydrogenase reactor coupled with a glucose eliminating enzyme reactor (2003), J. Pharm. Biomed. Anal., 33, 1175-1180.
[Daniellou 2006] Daniellou, R.; Palmer, D.R. Appel-Lee synthesis of glycosyl inositols, substrates for inositol dehydrogenase from Bacillus subtilis (2006), Carbohydr. Res., 341, 2145-2150.
[Daniellou 2005] Daniellou, R.; Phenix, C.P.; Tam, P.H.; Laliberte, M.C.; Palmer, D.R. Stereoselective oxidation of protected inositol derivatives catalyzed by inositol dehydrogenase from Bacillus subtilis (2005), Org. Biomol. Chem., 3, 401-403.
[Van Straaten 2008] Van Straaten, K.E.; Hoffort, A.; Palmer, D.R.; Sanders, D.A. Purification, crystallization and preliminary X-ray analysis of inositol dehydrogenase (IDH) from Bacillus subtilis (2008), Acta Crystallogr. Sect. F, 64, 98-101.
[Yebra 2007] Yebra, M.J.; Zuniga, M.; Beaufils, S.; Perez-Martinez, G.; Deutscher, J.; Monedero, V. Identification of a gene cluster enabling Lactobacillus casei BL23 to utilize myo-inositol (2007), Appl. Environ. Microbiol., 73, 3850-3858.
[Daniellou 2007] Daniellou, R.; Zheng, H.; Langill, D.M.; Sanders, D.A.; Palmer, D.R.; Biochemistry 46, 7469-7477 (2007) Probing the promiscuous active site of myo-inositol dehydrogenase using synthetic substrates, homology modeling, and active site modification
[van Straaten 2010] van Straaten, K.E.; Zheng, H.; Palmer, D.R.; Sanders, D.A. Structural investigation of myo-inositol dehydrogenase from Bacillus subtilis: implications for catalytic mechanism and inositol dehydrogenase subfamily classification (2010), Biochem. J., 432, 237-247.
[Morinaga 2010] Morinaga, T.; Ashida, H.; Yoshida, K. Identification of two scyllo-inositol dehydrogenases in Bacillus subtilis (2010), Microbiology, 156, 1538-1546.
[Yoshida 2012] Yoshida, K.; Sanbongi, A.; Murakami, A.; Suzuki, H.; Takenaka, S.; Takami, H. Three inositol dehydrogenases involved in utilization and interconversion of inositol stereoisomers in a thermophile, Geobacillus kaustophilus HTA426 (2012), Microbiology, 158, 1942-1952.
[Bertwistle 2014] Bertwistle, D.; Vogt, L.; Aamudalapalli, H.B.; Palmer, D.R.; Sanders, D.A. Purification, crystallization and room-temperature X-ray diffraction of inositol dehydrogenase LcIDH2 from Lactobacillus casei BL23 (2014), Acta Crystallogr. Sect. F, 70, 979-983.
[Zheng 2013] Zheng, H.; Bertwistle, D.; Sanders, D.A.; Palmer, D.R. Converting NAD-specific inositol dehydrogenase to an efficient NADP-selective catalyst, with a surprising twist (2013), Biochemistry, 52, 5876-5883.
[Tenhaef 2018] Tenhaef, N.; Bruesseler, C.; Radek, A.; Hilmes, R.; Unrean, P.; Marienhagen, J.; Noack, S. Production of D-xylonic acid using a non-recombinant Corynebacterium glutamicum strain (2018), Biores. Technol., 268, 332-339 .
[Li 2020] Li, Y.; Liu, S.; You, C. Permeabilized Escherichia coli whole cells containing co-expressed two thermophilic enzymes facilitate the synthesis of scyllo-inositol from myo-inositol (2020), Biotechnol. J., 15, e1900191 .